Organism: Saccharomyces cerevisiae S288C
EC: 1.6.5.9
Location: Mitochondrion inner membrane; Peripheral membrane protein; Matrix side.
General function: Involved in oxidoreductase activity
Specific function: Catalyzes the oxidation of NADH generated inside the Mitochondrion

## Pathways
Oxidative phosphorylation (PW002461); Oxidative phosphorylation (ec00190)

## Reactions
NADH + hydron + Ubiquinone-6 => NAD + Ubiquinol-6 + hydron

## Metabolites
Ubiquinone Q1; NAD; NADH; NAD(+); Ubiquinone-6; hydron; Ubiquinol-6

## Gene Ontology
Function: catalytic activity; binding; nucleoside binding; purine nucleoside binding; adenyl nucleotide binding; FAD or FADH2 binding; oxidoreductase activity
Process: metabolic process; oxidation reduction

## References
PMID 1735444, PMID 9169872, PMID 17322287, PMID 11502169, PMID 14562106, PMID 17761666

Protein: Rotenone-insensitive NADH-ubiquinone oxidoreductase, mitochondrial (NDI1, YML120C, UniProt P32340); also called Internal NADH dehydrogenase